Isocarbophos degradation pathway (EAWAG Biocatalysis/Biodegradation Database)

Isocarbophos (O-2-isopropoxycarbonylphenyl O-methyl phosphoramidothioate) is a widely-used organophosphorous insecticide and acaricide. It persists in the environment and is moderately toxic, thus its biodegradation pathway is of interest (Li et al., 2009).
Arthrobacter sp. scl-2 can use iscarbophos as its sole source of carbon and phosphorous for growth. The first step in the pathway is hydrolysis of the O-methyl phosphoramidothioate moietry by an organophosphorous hydrolase (Wang, J.F. et al., The degradation effects of a Pseudomonas hydrolase OPHC2 to organophosphorus insecticides. Phosphorus Sulfur Silicon Relat. Elem, 183:804-810, 2008) to produce isopropyl salicylate. The isopropyl ester is next hydrolyzed to produce salicylate, a common, readily degraded, bacterial metabolic intermediate (Li et al., 2009).

Reactions in order from the starting compound:
1. isocarbophos phosphodiesterase (EC 3.1.4.-): Isocarbophos (COP(N)(=S)Oc1ccccc1C(=O)OC(C)C) + H2O => Isopropyl salicylate (CC(C)OC(=O)c1ccccc1O) + Amino(methoxy) sulfanylidenephosphinite (COP(N)([O-])=S) + H+; rule bt0102: Aromatic amidothiophosphate to Hydroxyaromatic derivative + Amidothiophospate; reference: Rong L, Guo X, Chen K, Zhu J, Li S, Jiang J. J Microbiol Biotechnol (2009) 19(11): 1439-46.
2. isopropyl salicylate esterase (EC 3.1.1.-): Isopropyl salicylate (CC(C)OC(=O)c1ccccc1O) + H2O => 2-Propanol (CC(C)O) + Salicylate (Oc1ccccc1C([O-])=O) + H+; rule bt0024: Ester to Alcohol + Carboxylate; reference: Rong L, Guo X, Chen K, Zhu J, Li S, Jiang J. J Microbiol Biotechnol (2009) 19(11): 1439-46.

Text map:
                                               Isocarbophos
                                              Arthrobacter sp.
                                                   scl-2
                                                     |
                                                     |
                                                     | isocarbophos
                                                     | phosphodiesterase
                                                     |
                                                     v
                                            Isopropyl salicylate
                                                     |
                                                     |
                                                     | isopropyl
                                                     | salicylate esterase
                                                     |
                                                     v
                                                 Salicylate
                                                     |
                                                     |
                                                     |
                                                     |
                                                     |
                                                     v
                                                   to the
                                                Naphthalene
                                                  Pathway